Adenosylcobalamin biosynthesis in Desulfotalea psychrophila (strain LSv54 / DSM 12343)

Class: Cofactor biosynthesis

Member: Cobalamin biosynthesis protein CobD, gene cobD (DP1949), UniProt Q6ALU7
  Location: Cell membrane; Multi-pass membrane protein
  Function: Converts cobyric acid to cobinamide by the addition of aminopropanol on the F carboxylic group.
  Evidence for the pathway: by sequence model

Sub-pathway: cob(II)yrinate a,c-diamide from sirohydrochlorin (anaerobic route)
Step 6 of 10: Cobalt-precorrin-5B C(1)-methyltransferase, gene cbiD (DP0220), UniProt Q6ARS6, EC 2.1.1.195
  Co-precorrin-5B + S-adenosyl-L-methionine = Co-precorrin-6A + S-adenosyl-L-homocysteine [RHEA:26285]
  Evidence for the pathway: by sequence model
